SART3
Organism: Homo sapiens

Complexes listed under this subunit:
1. SART3, USP15 [PDB; PDB:5jjw]
2. USP4 x2, SART3 x2 [PDB; PDB:5ctr]
3. SART3 x4 [PDB; PDB:5ctq, PDB:5jpz]